Curated chemical-gene interactions, Comparative Toxicogenomics Database
Organism: Danio rerio

The compound results in increased expression of mRNA:
- baxa, casp3a, tp53 (PMID 32621570)

The compound results in decreased expression of mRNA:
- bcl2a (PMID 32621570)

The compound results in increased activity of protein:
- cat (PMID 32621570)

Effects on cell and tissue processes:
- the compound results in increased cellular response to DNA damage stimulus, in Liver (PMID 32621570)
- the compound results in increased superoxide dismutase activity, in Liver (PMID 32621570)

Compound: hexabrominated diphenyl ether 153 (MeSH C517828)
